Curated chemical-gene interactions, Comparative Toxicogenomics Database
Organism: organism not stated

Interactions in context:
- the compound inhibits the reaction [linsidomine results in increased expression of CASP3 mRNA] (PMID 16291239)

Compound: Ubiquinone (MeSH D014451)
